Kinase or kinase group: ROCK2 (Rho associated coiled-coil containing protein kinase 2)
Species: Gallus gallus
Database: Phospho.ELM

Substrates and sites (1):
- ENSGALP00000016789: T695 SRQARQSRRSTQGVTLTDLQE; PMID 11226254
